EC 1.14.13.71: N-methylcoclaurine 3'-monooxygenase (BRENDA)
Synonyms: (S)-methylcoclaurine-3'-hydroxylase, (S)-N-methylcoclaurine 3'-hydroxylase, (S)-N-methylcoclaurine-3'-hydroxylase, CYP80B1, CYP80B3, Cytochrome P450 80B1, Cytochrome P450 80B2, N-methylcoclaurine 3'-hydroxylase, NMCH